Riboflavin biosynthesis in Desulfovibrio desulfuricans (strain ATCC 27774 / DSM 6949 / MB)

Class: Cofactor biosynthesis

Sub-pathway: 2-hydroxy-3-oxobutyl phosphate from D-ribulose 5-phosphate
Step 1 of 1: 3,4-dihydroxy-2-butanone 4-phosphate synthase, gene ribB (Ddes_2290), UniProt B8J4Q5, EC 4.1.99.12
  D-ribulose 5-phosphate = (2S)-2-hydroxy-3-oxobutyl phosphate + formate + H(+) [RHEA:18457]
  Cofactors: Mg(2+), Mn(2+)
  Function: Catalyzes the conversion of D-ribulose 5-phosphate to formate and 3,4-dihydroxy-2-butanone 4-phosphate.
  Evidence for the pathway: by sequence model

Sub-pathway: riboflavin from 2-hydroxy-3-oxobutyl phosphate and 5-amino-6-(D-ribitylamino)uracil
Step 1 of 2: 6,7-dimethyl-8-ribityllumazine synthase, gene ribH (Ddes_1621), UniProt B8J193, EC 2.5.1.78
  (2S)-2-hydroxy-3-oxobutyl phosphate + 5-amino-6-(D-ribitylamino)uracil = 6,7-dimethyl-8-(1-D-ribityl)lumazine + phosphate + 2 H2O + H(+) [RHEA:26152]
  Function: Catalyzes the formation of 6,7-dimethyl-8-ribityllumazine by condensation of 5-amino-6-(D-ribitylamino)uracil with 3,4-dihydroxy-2-butanone 4-phosphate. This is the penultimate step in the biosynthesis of riboflavin.
  Evidence for the pathway: by sequence model
